MNXR184423: deoxysarpagine hydroxylase

Reaction: Reduced flavin + 10-deoxysarpagine + O2 = Flavin + sarpagine + H2O
Not balanced or not checked.
EC numbers: 1.14.14.136 (deoxysarpagine hydroxylase)

The same reaction in each source database:
- ModelSEED rxn42107: O2 + Sarpagan-17-ol + Reduced flavin = H2O + H+ + Sarpagine + Flavin
